Organism: Homo sapiens
Source: OmniPath, functional category of intercellular communication
Parent category: secreted receptor

Members (3):
- CD59, LYPD8, SLURP1

Category: ly6 plur